MNXR170000: reaction in the MetaNetX namespace

Reaction: a 1-O-(1Z-alkenyl)-sn-glycero-3-phosphate (MNXM1107813) + an N-acylethanolamine (MNXM1108253) = N-acyl-1-O-(1Z-alkenyl)-sn-glycero-3-phosphoethanolamine (MNXM742347) + H2O (WATER)
Not balanced or not checked.

The same reaction in each source database:
- Rhea 53176: N-acyl-1-O-(1Z-alkenyl)-sn-glycero-3-phosphoethanolamine + H2O = a 1-O-(1Z-alkenyl)-sn-glycero-3-phosphate + an N-acylethanolamine + H(+)
